16 reactions in ModelSEED biochemistry, ordered through shared intermediates.

1. trihomomethionine,NADPH:oxygen oxidoreductase (N-hydroxylating, decarboxylating) (rxn14285): 2 NADPH + 2 O2 + 2 H+ + Trihomomethionine => 3 H2O + 2 NADP + CO2 + 6-Methylthiohexanaldoxime. EC 1.14.13.-
2. unnamed reaction (rxn43369): O2 + 6-Methylthiohexanaldoxime + Reduced flavin <=> H2O + H+ + Flavin + 6-methylthiohexanonitrile oxide
3. RXN-11416.c (rxn21800): NADPH + H+ + 6-methylthiohexanonitrile oxide => H2O + NADP + 6-Methylthiohexanaldoxime
4. unnamed reaction (rxn43769): 2 O2 + Trihomomethionine + 2 Reduced flavin <=> 3 H2O + CO2 + 2 H+ + 2 Flavin + 6-Methylthiohexanaldoxime
5. RXN-11424.c (rxn21813): GSH + 6-methylthiohexanonitrile oxide => H2O + 6-methylthiohexylhydroximoyl-glutathione
6. RXN-11432.c (rxn21821): H2O + 6-methylthiohexylhydroximoyl-glutathione <=> L-Glutamate + 6-methylthiohexylhydroximoyl-cysteinylglycine. dG'0 -3.6 +/- 0.7 kcal/mol (eQuilibrator)
7. RXN-11440.c (rxn21830): H2O + 6-methylthiohexylhydroximoyl-cysteinylglycine <=> H+ + L-Serylglycine + 6-methylthiohexylhydroximate
8. RXNQT-4325.c (rxn27048): 6-methylthiohexylhydroximate + UDP-GLUCOSE => UDP + 5-methylthiopentyldesulfoglucosinolate. EC 2.4.1.195
9. RXNQT-4330.c (rxn27056): 3-phosphoadenylylsulfate + 5-methylthiopentyldesulfoglucosinolate <=> Adenosine 3-5-bisphosphate + H+ + Glucoberteroin. EC 2.8.2.-
10. RXNQT-4335.c (rxn27061): Glucoberteroin <=> Glucoalyssin
11. RXNQT-4344.c (rxn27068): Glucoalyssin <=> Glucobrassicanapin
12. RXNQT-4320.c (rxn27042): H2O + S-6-methylthiohexylhydroximoyl-L-cysteine => NH3 + Pyruvate + H+ + 6-methylthiohexylhydroximate. EC 4.4.1.-
13. RXNQT-4325.c.metaexp.CPD-12575 (rxn37540): UDP-glucose + 6-methylthiohexylhydroximate => UDP + 5-methylthiopentyldesulfoglucosinolate. EC 2.4.1.195
14. unnamed reaction (rxn42263): O2 + Glucoalyssin => H+ + Glucobrassicanapin + methanesulfonate
15. unnamed reaction (rxn46896): H2O + 6-methylthiohexylhydroximoyl-cysteinylglycine <=> Glycine + S-6-methylthiohexylhydroximoyl-L-cysteine. dG'0 -2.4 +/- 0.6 kcal/mol (eQuilibrator)
16. unnamed reaction (rxn46901): NADPH + O2 + H+ + Glucoberteroin => H2O + NADP + Glucoalyssin

The MetaCyc pathway above is glucosinolate biosynthesis from trihomomethionine.
Classes: Glucosinolate Biosynthesis; Nitrogen-Containing Glucoside Biosynthesis; Nitrogen-Containing Secondary Compound Biosynthesis; Secondary Metabolite Biosynthesis